Polypeptide chain elongation in Mycobacterium bovis (strain BCG / Tokyo 172 / ATCC 35737 / TMC 1019)

Class: Protein biosynthesis

Member: Elongation factor P, gene efp (JTY_2550), UniProt C1AF02
  Location: Cytoplasm
  Function: Involved in peptide bond synthesis. Stimulates efficient translation and peptide-bond synthesis on native or reconstituted 70S ribosomes in vitro. Probably functions indirectly by altering the affinity of the ribosome for aminoacyl-tRNA, thus increasing their reactivity as acceptors for peptidyl transferase.
  Evidence for the pathway: by sequence model
